Compound: 3-Methylbutanol
KEGG compound C07328
Also called: Isoamyl alcohol; Isopentyl alcohol; 3-Methylbutan-1-ol

[Properties]
Formula: C5H12O
Exact mass: 88.0888
Mol weight: 88.15

[Reactions]
3-Methylbutanol + NAD+ <=> 3-Methylbutanal + NADH + H+ (R05685, EC 1.1.1.265)
3-Methylbutanol + NADP+ <=> 3-Methylbutanal + NADPH + H+ (R05686, EC 1.1.1.265)
Isoamyl acetate + H2O <=> 3-Methylbutanol + Acetate (R12516, EC 3.1.1.112)

[Classification]
Lipids > FA  Fatty acyls > FA05 Fatty alcohols

[Cross-references]
CAS: 123-51-3
PubChem: 9536
LIPIDMAPS: LMFA05000108
NIKKAJI: J2.011G
